Organism: Bacillus subtilis 168
Source: DBTBS 4.1

Genes
Genes Synonyms Direction Genome position Function COG ID
yjcB
+ 1252170..1252385

 
yjcZ
+ 1253103..1253252

 
yjcC spoVIF + 1252649..1252951

x1383-BAC  

Operon evidence: Northern blotting (0.5 kb yjcB-yjcZ transcript; 0.3 kb yjcC transcript)
Reference: Kuwana R, et al. (2003)
Comments: Internal promoter upstream of yjcZ produces a 0.2 kb yjcZ transcript, as well as a 0.6 kb yjcZ-yjcC transcript due to readthrough at the terminator downstream of yjcZ. The yjcZ gene was discovered by Kuwana et al.

Promoters

Binding factor Regulation Location Absolute position Binding seq.(cis-element) Experimental evidence
SigK Promoter -45:+12 1252756..1252812 TTTTTGTTTTTTTAACGAGGCGGTCTCGCTCAGCATATATCATAAGCGGGGGGATAA Kuwana R, et al. (2003): NB DB PE
GerE Positive -74:-29 1253007..1253052 TATGATCAATCGTAAATCCGCAAACGCCCTATGCGAATATCCAAGC Kuwana R, et al. (2003): NB DB HM
SigK Promoter -43:+11 1253038..1253091 TGCGAATATCCAAGCCGATCCCAGCAGCTCACATAGTGTATAGAGAGTAAAGGA Kuwana R, et al. (2003): NB DB PE
SigK Promoter -45:+11 1253314..1253369 ATGTTGGAAAAGCACATTGTATTATGTGCATTCATACAATACCGTATTACTCCGCC Kuwana R, et al. (2003): NB DB PE

Terminator

Terminator sequence Absolute position Position from stop codon Free energy [kcal/mol] Downstream of
AAGATGTATTGAGGAAGTACGGGTTATAACCCGTACTTCCTTGCCTTGTGTTTATTTTTA
          >>>>>>>>>>>>>>    <<<<<<<<<<<<<<
1253261..1253292
9..40
-26.7
yjcZ
TGGATAATAAATAAGTGGATGGCCTGGCTGACTCACTGCAGCGGGCCTTTTTTTACAGTAAA
                    >>>>>>>>>>        <<<<<<<<<
1253646..1253672
394..420
-15.3
yjcZ

Regulated operon: yjcB-yjcZ-spoVIF
